Organism: Mus musculus
Source: miRTarBase
Content: experimentally tested microRNA to target interactions; genes are those of the organism named

Repressed targets with strong evidence (40):
- Acta1 (actin alpha 1, skeletal muscle): Microarray, Western blot; PMID 17234972
- Adar (adenosine deaminase, RNA-specific): Immunofluorescence, Luciferase reporter assay, qRT-PCR, Western blot (site UACAAGUGACAGUAUACAUUCCU); PMID 24440912
- Anxa5 (annexin A5): Luciferase reporter assay (site GGCGACAAAUAAAAACAUUCCC); PMID 23436819
- Bdnf (brain derived neurotrophic factor): Luciferase reporter assay, qRT-PCR, Western blot; PMID 25943483
- Calm1 (calmodulin 1): qRT-PCR, Luciferase reporter assay, Western blot (site UCAGGAAAUGAUAAUUUACGUCCAUUCCAAGUUGUAAAUGC); PMID 19188439
- Calm2 (calmodulin 2): qRT-PCR, Western blot, Luciferase reporter assay (site AUGGCACAAUUUGCCUCAAAAUCCAUUCCAAGUUGUAUAUUU); PMID 19188439
- Cdc42 (cell division cycle 42): Luciferase reporter assay, qRT-PCR, Western blot (site AGGACAGAGUAUUUCCACAUUCCACUCCCU, AGGACAGAGUAUUUCCACGUCCAACUCCCU); PMID 21690310
- Cdk9 (cyclin dependent kinase 9): qRT-PCR, Luciferase reporter assay, Immunohistochemistry, ChIP-seq, Western blot; Microarray, Western blot, qRT-PCR, Luciferase reporter assay, Immunohistochemistry, ChIP-seq; PMID 25398966, 17234972
- Clcn3 (chloride channel, voltage-sensitive 3): Luciferase reporter assay, Western blot (site GCATC A C C T T T C TACATTCCA); PMID 22595520
- Ets1 (Ets proto-oncogene 1, transcription factor): Luciferase reporter assay, Microarray, QRTPCR, Western blot; PMID 23646287
- Fn1 (fibronectin 1): Microarray, Western blot; PMID 17234972
- Fzd7 (frizzled class receptor 7): Luciferase reporter assay, Western blot (site TTGGTTGAGATA A ACATTCC); PMID 22595520
- Gata4 (GATA binding protein 4): qRT-PCR, Western blot (site AUGGCACAAUUUGCCUCAAAAUCCAUUCCAAGUUGUAUAUUU); PMID 19188439
- Gja1 (gap junction protein, alpha 1): Luciferase reporter assay (site CUACAUCCCCGCUAAAAAACAUUCCA, CUACAUCCCCGCUAAAAAACUAAGCA); PMID 17062625
- Gtf2b (general transcription factor IIB): qRT-PCR, Luciferase reporter assay, Immunohistochemistry, ChIP-seq, Western blot; PMID 25398966
- Hand2 (heart and neural crest derivatives expressed 2): Luciferase reporter assay, Northern blot, qRT-PCR, Western blot (site AAAGGUGGAUAUUUGAAG, AAAAGCAUUCCAUAU); Microarray, Western blot, Luciferase reporter assay, Northern blot, qRT-PCR; PMID 15951802, 17397913, 20140609
- Hes1 (hes family bHLH transcription factor 1): Western blot, qRT-PCR; PMID 23509692
- Hspa1b (heat shock protein family A (Hsp70) member 1B): Luciferase reporter assay; Luciferase reporter assay, qRT-PCR, Immunoblot,  (site UCUUUUGUAACUUAAACAUUCAA); PMID 17715156, 25238743
- Hspd1 (heat shock protein 1 (chaperonin)): Luciferase reporter assay; PMID 17715156
- Igf1 (insulin-like growth factor 1): qRT-PCR, Luciferase reporter assay, Western blot (site UGAAAUAUACAAGUAAACAUUCCAA); PMID 19933931
- Igf1r (insulin-like growth factor I receptor): qRT-PCR, Luciferase reporter assay, Western blot; PMID 19933931
- Irx5 (Iroquois homeobox 5): Luciferase reporter assay, Microarray, qRT-PCR, Western blot (site GUAAUAUAAAUAUAUACAUUUGUGUUCCCCCAAAACUGU); PMID 17397913
- Klf4 (Kruppel-like transcription factor 4 (gut)): Luciferase reporter assay, qRT-PCR, Western blot (site GGAUGGAUCUUCUAUCAUUCCAA); PMID 20799856
- Map4k3 (mitogen-activated protein kinase kinase kinase kinase 3): Luciferase reporter assay, Western blot (site CTGAAGAGCTGT C ACATTCCA); PMID 22595520
- Mef2a (myocyte enhancer factor 2A): qRT-PCR, Western blot, Luciferase reporter assay (site AGAAGUUUCUUUUACAUUCAU, AUCCACUACUUUUGAACACAUUCUG); PMID 19188439
- Meox2 (mesenchyme homeobox 2): Luciferase reporter assay, Western blot (site A-AAATGCTTTG AACATTCCA); PMID 22595520
- Mrtfa (myocardin related transcription factor A): Immunohistochemistry, Luciferase reporter assay, qRT-PCR, Western blot; PMID 23103763
- Myh6 (myosin, heavy polypeptide 6, cardiac muscle, alpha): Microarray, Western blot; PMID 17234972
- Myocd (myocardin): Immunohistochemistry, In situ hybridization, Luciferase reporter assay, Microarray, qRT-PCR, Western blot (site gaACGATGTCATTTAACATTCCg, gaACGATGTCATTTAACAGAGCg); PMID 24068960
- Nfat5 (nuclear factor of activated T cells 5): Luciferase reporter assay, Western blot (site TGTTT ATCTGTAGC CATTCCA); PMID 22595520
- Pax7 (paired box 7): Immunohistochemistry, Microarray, Northern blot, qRT-PCR, Western blot (site ATGCATCCTCCTCCACATTCCTTGCTC, GTCCCAGCCAAGGGAGCAACATTCCAACGCT); PMID 20819939
- Pola1 (polymerase (DNA directed), alpha 1): Immunofluorescence, Luciferase reporter assay, Microarray, Western blot; PMID 16923828
- Rarb (retinoic acid receptor, beta): Luciferase reporter assay, Western blot (site CCAGCTGTTGCAGACATTCCC); PMID 22595520
- Rasa1 (RAS p21 protein activator 1): Microarray, Western blot; PMID 17234972
- Rheb (Ras homolog enriched in brain): Microarray, Western blot; PMID 17234972
- Rps6 (ribosomal protein S6): Microarray, Western blot; PMID 17234972
- Sh3bgrl (SH3-binding domain glutamic acid-rich protein like): Luciferase reporter assay, Western blot (site TCCTC CAGAGGCA ACATTCCT); PMID 22595520
- Smarcb1 (SWI/SNF related BAF chromatin remodeling complex subunit B1): Luciferase reporter assay, Western blot (site T C C CTTCAG-CACACATTCCA); PMID 22595520
- Smarcd2 (SWI/SNF related BAF chromatin remodeling complex subunit D2): Luciferase reporter assay, Western blot (site AC  TTTGTACCAGAC AT TTCC); PMID 22595520
- Tlx2 (T cell leukemia, homeobox 2): Luciferase reporter assay (site CAGAGAUAAACCCAACAUUCCA); PMID 23436819

Tested and not found to be a functional target (1):
- Ucp2 (uncoupling protein 2 (mitochondrial, proton carrier)): Luciferase reporter assay, Western blot; PMID 19073597

Weak evidence from HITS-CLIP, PMID 19536157 (1):
Pax3

Weak evidence from HITS-CLIP, PMID 23142080 (2):
- Rnf170 (ring finger protein 170)
- Tgoln1 (trans-golgi network protein)

Weak evidence from HITS-CLIP, PMID 23597149 (6):
- Mup12 (major urinary protein 12)
- Mup14 (major urinary protein 14)
- Mup19 (major urinary protein 19)
- Mup17 (major urinary protein 17)
- Mup11 (major urinary protein 11)
- Mup10 (major urinary protein 10)

Weak evidence from HITS-CLIP, PMID 25083871 (1):
Cpeb1

microRNA: mmu-miR-1a-3p
